Curated chemical-gene interactions, Comparative Toxicogenomics Database (part 1 of 2)
Organism: Rattus norvegicus

The compound results in increased expression of protein:
- Atf4, Hspa5, Il1b, Tnf (PMID 39615638)
- Atf6, Ddit3 (PMID 35028790)
- Casp3, Casp9 (PMID 18490855)

The compound results in increased expression of mRNA:
- C1qb, Clu (PMID 7870303)
- Palld, Vdac1 (PMID 25797319)
- Slc3a2, Slc7a11 (PMID 25551766)

The compound results in increased phosphorylation of protein:
- Eif2ak3, Eif2s1, Ern1, Mapk8, Mapk9 (PMID 35028790)

The compound results in decreased expression of mRNA:
- Arhgdia, Hsd17b10, Nckap1, Ppia (PMID 25797319)

The compound results in decreased expression of protein:
- Bcl2 (PMID 32092300)

The compound results in increased cleavage of protein:
- Casp3 (PMID 39615638)

The compound results in increased expression of protein modified form:
- Casp3 (PMID 35028790)

The compound results in increased expression of protein alternative form:
- Xbp1 (PMID 35028790)

Interactions in context:
- sinapinic acid inhibits the reaction [the compound results in increased expression of ATF4 protein] (PMID 39615638)
- shikonin inhibits the reaction [the compound results in increased expression of ATF6 protein] (PMID 35028790)
- [Enzyme Activators results in increased activity of EIF2AK3 protein] inhibits the reaction [shikonin inhibits the reaction [the compound results in increased expression of BAX protein]] (PMID 35028790)
- the compound results in increased expression of and affects the localization of BAX protein (PMID 35028790)
- shikonin inhibits the reaction [the compound results in increased expression of and affects the localization of BAX protein] (PMID 35028790)
- ursodoxicoltaurine inhibits the reaction [the compound results in increased expression of BAX protein] (PMID 35028790)
- 1,3-benzothiazol-2-yl(2-((2-(3-pyridinyl)ethyl)amino)-4-pyrimidinyl)acetonitrile promotes the reaction [shikonin inhibits the reaction [the compound results in decreased expression of BCL2 protein]] (PMID 35028790)
- Memantine analog inhibits the reaction [the compound results in decreased expression of BCL2 protein] (PMID 32092300)
- Memantine inhibits the reaction [the compound results in decreased expression of BCL2 protein] (PMID 32092300)
- MKC8866 promotes the reaction [shikonin inhibits the reaction [the compound results in decreased expression of BCL2 protein]] (PMID 35028790)
- shikonin inhibits the reaction [the compound results in decreased expression of BCL2 protein] (PMID 35028790)
- ursodoxicoltaurine inhibits the reaction [the compound results in decreased expression of BCL2 protein] (PMID 35028790)
- ursodoxicoltaurine inhibits the reaction [shikonin inhibits the reaction [the compound results in decreased expression of BCL2 protein]] (PMID 35028790)
- [Enzyme Activators results in increased activity of EIF2AK3 protein] inhibits the reaction [shikonin inhibits the reaction [the compound results in increased cleavage of CASP12 protein]] (PMID 35028790)
- the compound results in increased expression of and results in increased cleavage of CASP12 protein (PMID 35028790)
- shikonin inhibits the reaction [the compound results in increased expression of and results in increased cleavage of CASP12 protein] (PMID 35028790)
- schizandrin inhibits the reaction [the compound results in increased expression of CASP3 protein] (PMID 18490855)
- shikonin inhibits the reaction [the compound results in increased expression of CASP3 protein modified form] (PMID 35028790)
- sinapinic acid inhibits the reaction [the compound results in increased cleavage of CASP3 protein] (PMID 39615638)
- schizandrin inhibits the reaction [the compound results in increased expression of CASP9 protein] (PMID 18490855)
- [Enzyme Activators results in increased activity of EIF2AK3 protein] inhibits the reaction [shikonin inhibits the reaction [the compound results in increased expression of DDIT3 protein]] (PMID 35028790)
- shikonin inhibits the reaction [the compound results in increased expression of DDIT3 protein] (PMID 35028790)
- sinapinic acid inhibits the reaction [the compound results in increased expression of DDIT3 protein] (PMID 39615638)
- GSK2656157 promotes the reaction [shikonin inhibits the reaction [the compound results in increased phosphorylation of EIF2AK3 protein]] (PMID 35028790)
- shikonin inhibits the reaction [the compound results in increased phosphorylation of EIF2AK3 protein] (PMID 35028790)
- ursodoxicoltaurine inhibits the reaction [the compound results in increased phosphorylation of EIF2AK3 protein] (PMID 35028790)
- ursodoxicoltaurine promotes the reaction [shikonin inhibits the reaction [the compound results in increased phosphorylation of EIF2AK3 protein]] (PMID 35028790)
- GSK2656157 promotes the reaction [shikonin inhibits the reaction [the compound results in increased phosphorylation of EIF2S1 protein]] (PMID 35028790)
- shikonin inhibits the reaction [the compound results in increased phosphorylation of EIF2S1 protein] (PMID 35028790)
- ursodoxicoltaurine inhibits the reaction [the compound results in increased phosphorylation of EIF2S1 protein] (PMID 35028790)
- ursodoxicoltaurine promotes the reaction [shikonin inhibits the reaction [the compound results in increased phosphorylation of EIF2S1 protein]] (PMID 35028790)
- shikonin inhibits the reaction [the compound results in increased phosphorylation of ERN1 protein] (PMID 35028790)
- 2-(4-morpholinyl)-8-phenyl-4H-1-benzopyran-4-one inhibits the reaction [Memantine analog inhibits the reaction [the compound results in decreased phosphorylation of and results in increased activity of GSK3B protein]] (PMID 32092300)
- the compound results in decreased phosphorylation of and results in increased activity of GSK3B protein (PMID 32092300)
- Memantine analog inhibits the reaction [the compound results in decreased phosphorylation of and results in increased activity of GSK3B protein] (PMID 32092300)
- sinapinic acid inhibits the reaction [the compound results in increased expression of HSPA5 protein] (PMID 39615638)
- sinapinic acid inhibits the reaction [the compound results in increased expression of IL1B protein] (PMID 39615638)
- afimoxifene inhibits the reaction [[bisphenol A co-treated with the compound] results in increased phosphorylation of MAPK1 protein] (PMID 30707916)
- [bisphenol A co-treated with the compound] results in increased phosphorylation of MAPK1 protein (PMID 30707916)
- bisphenol A inhibits the reaction [[Dihydrotestosterone co-treated with the compound] results in increased phosphorylation of MAPK1 protein] (PMID 30707916)
- bisphenol A inhibits the reaction [[Estradiol co-treated with the compound] results in increased phosphorylation of MAPK1 protein] (PMID 30707916)
- [Dihydrotestosterone co-treated with the compound] results in increased phosphorylation of MAPK1 protein (PMID 30707916)
- [Estradiol co-treated with the compound] results in increased phosphorylation of MAPK1 protein (PMID 30707916)
- Flutamide inhibits the reaction [[bisphenol A co-treated with the compound] results in increased phosphorylation of MAPK1 protein] (PMID 30707916)
- afimoxifene inhibits the reaction [[bisphenol A co-treated with the compound] results in increased phosphorylation of MAPK3 protein] (PMID 30707916)
- [bisphenol A co-treated with the compound] results in increased phosphorylation of MAPK3 protein (PMID 30707916)
- bisphenol A inhibits the reaction [[Dihydrotestosterone co-treated with the compound] results in increased phosphorylation of MAPK3 protein] (PMID 30707916)
- bisphenol A inhibits the reaction [[Estradiol co-treated with the compound] results in increased phosphorylation of MAPK3 protein] (PMID 30707916)
- [Dihydrotestosterone co-treated with the compound] results in increased phosphorylation of MAPK3 protein (PMID 30707916)
- [Estradiol co-treated with the compound] results in increased phosphorylation of MAPK3 protein (PMID 30707916)
- Flutamide inhibits the reaction [[bisphenol A co-treated with the compound] results in increased phosphorylation of MAPK3 protein] (PMID 30707916)
- shikonin inhibits the reaction [the compound results in increased phosphorylation of MAPK8 protein] (PMID 35028790)
- shikonin inhibits the reaction [the compound results in increased phosphorylation of MAPK9 protein] (PMID 35028790)
- geissoschizine methylether promotes the reaction [the compound results in increased expression of SLC3A2 mRNA] (PMID 25551766)
- hirsuteine promotes the reaction [the compound results in increased expression of SLC3A2 mRNA] (PMID 25551766)
- hirsutine promotes the reaction [the compound results in increased expression of SLC3A2 mRNA] (PMID 25551766)
- procyanidin B1 promotes the reaction [the compound results in increased expression of SLC3A2 mRNA] (PMID 25551766)
- Yi-Gan San promotes the reaction [the compound results in increased expression of SLC3A2 mRNA] (PMID 25551766)
- geissoschizine methylether promotes the reaction [the compound results in increased expression of SLC7A11 mRNA] (PMID 25551766)
- hirsuteine promotes the reaction [the compound results in increased expression of SLC7A11 mRNA] (PMID 25551766)
- hirsutine promotes the reaction [the compound results in increased expression of SLC7A11 mRNA] (PMID 25551766)
- procyanidin B1 promotes the reaction [the compound results in increased expression of SLC7A11 mRNA] (PMID 25551766)
- Yi-Gan San promotes the reaction [the compound results in increased expression of SLC7A11 mRNA] (PMID 25551766)
- the compound inhibits the reaction [zolmitriptan inhibits the reaction [Reserpine results in increased expression of SNCA protein]] (PMID 38229316)
- sinapinic acid inhibits the reaction [the compound results in increased expression of TNF protein] (PMID 39615638)
- MKC8866 promotes the reaction [shikonin inhibits the reaction [the compound results in increased expression of XBP1 protein alternative form]] (PMID 35028790)
- shikonin inhibits the reaction [the compound results in increased expression of XBP1 protein alternative form] (PMID 35028790)

Effects on cell and tissue processes:
- 2-(4-morpholinyl)-8-phenyl-4H-1-benzopyran-4-one inhibits the reaction [Memantine analog inhibits the reaction [the compound results in decreased activation of protein kinase B activity]], in Cerebellum, Neurons, Cells, Cultured (PMID 32092300)
- the compound results in decreased activation of protein kinase B activity, in Cerebellum, Neurons, Cells, Cultured (PMID 32092300)
- Memantine analog inhibits the reaction [the compound results in decreased activation of protein kinase B activity], in Cerebellum, Neurons, Cells, Cultured (PMID 32092300)
- Clomipramine affects the reaction [[the compound co-treated with malic acid] affects ADP metabolic process], in Liver, Mitochondria (PMID 37217012)
- [Clomipramine affects the reaction [[the compound co-treated with malic acid] affects ADP metabolic process]] which results in decreased abundance of Adenosine Diphosphate, in Liver, Mitochondria (PMID 37217012)
- [the compound co-treated with malic acid] affects ADP metabolic process, in Liver, Mitochondria (PMID 37217012)
- [5-hydroxypyrazinoic acid affects amino acid biosynthetic process] which results in decreased abundance of the compound, in Serum (PMID 28425350)
- [colistinmethanesulfonic acid affects amino acid biosynthetic process] which affects the abundance of the compound, in Kidney (PMID 35189178)
- [colistinmethanesulfonic acid affects amino acid biosynthetic process] which results in increased abundance of the compound, in Liver (PMID 35189178)
- [Pyrazinamide affects amino acid biosynthetic process] which results in decreased abundance of the compound, in Serum (PMID 28425350)
- [pyrazinoic acid affects amino acid biosynthetic process] which results in decreased abundance of the compound, in Serum (PMID 28425350)
- [acetosulfame affects amino acid metabolic process] which results in increased abundance of the compound, in Feces (PMID 35588986)
- [Carticaine affects amino acid metabolic process] which results in decreased abundance of the compound, in Schwann Cells, Cell Line, Transformed (PMID 39580065)
- [Clay affects amino acid metabolic process] which results in increased abundance of the compound, in Liver (PMID 34517062)
- [daidzein affects amino acid metabolic process] which results in increased abundance of the compound, in Plasma (PMID 39954026)
- [ershiwuwei shanhu affects amino acid metabolic process] which results in decreased abundance of the compound, in Liver (PMID 34517062)
- [ershiwuwei shanhu affects amino acid metabolic process] which results in increased abundance of the compound, in Kidney (PMID 34517062)
- [Lidocaine affects amino acid metabolic process] which results in decreased abundance of the compound, in Schwann Cells, Cell Line, Transformed (PMID 39580065)
- [Saccharin affects amino acid metabolic process] which results in decreased abundance of the compound, in Feces (PMID 35588986)
- [triptolide affects amino acid metabolic process] which results in increased abundance of the compound, in Serum (PMID 33832337)
- [Carticaine affects amino acid transport] which results in increased secretion of the compound, in Schwann Cells, Cell Line, Transformed (PMID 39580065)
- [lipopolysaccharide, E coli O55-B5 affects amino acid transport] which results in decreased uptake of the compound, in Hippocampus (PMID 38006911)
- Clomipramine affects the reaction [[the compound co-treated with malic acid] affects AMP metabolic process], in Liver, Mitochondria (PMID 37217012)
- [Clomipramine affects the reaction [[the compound co-treated with malic acid] affects AMP metabolic process]] which results in increased abundance of Adenosine Monophosphate, in Liver, Mitochondria (PMID 37217012)
- [the compound co-treated with malic acid] affects AMP metabolic process, in Liver, Mitochondria (PMID 37217012)
- the compound results in increased apoptotic process, in Schwann Cells (PMID 25797319)
- the compound results in increased apoptotic process, in Brain, Cell Line, Tumor (PMID 39615638)
- sinapinic acid inhibits the reaction [the compound results in increased apoptotic process], in Brain, Cell Line, Tumor (PMID 39615638)
- [Myristic Acid co-treated with the compound co-treated with malic acid] results in decreased ATP biosynthetic process, in Muscle, Skeletal, Mitochondria (PMID 31629068)
- [[Myristic Acid co-treated with the compound co-treated with malic acid] results in decreased ATP biosynthetic process] which results in decreased abundance of Adenosine Triphosphate, in Muscle, Skeletal, Mitochondria (PMID 31629068)
- [oligomycin A co-treated with the compound co-treated with malic acid] results in decreased ATP biosynthetic process, in Muscle, Skeletal, Mitochondria (PMID 31629068)
- [[oligomycin A co-treated with the compound co-treated with malic acid] results in decreased ATP biosynthetic process] which results in decreased abundance of Adenosine Triphosphate, in Muscle, Skeletal, Mitochondria (PMID 31629068)
- Clomipramine affects the reaction [[the compound co-treated with malic acid] affects ATP metabolic process], in Liver, Mitochondria (PMID 37217012)
- [Clomipramine affects the reaction [[the compound co-treated with malic acid] affects ATP metabolic process]] which results in decreased abundance of Adenosine Triphosphate, in Liver, Mitochondria (PMID 37217012)
- [the compound co-treated with malic acid] affects ATP metabolic process, in Liver, Mitochondria (PMID 37217012)
- 6-Cyano-7-nitroquinoxaline-2,3-dione inhibits the reaction [the compound results in increased calcium ion import], in Hippocampus, Neurons, Cells, Cultured, Intracellular Space (PMID 30707916)
- afimoxifene inhibits the reaction [bisphenol A promotes the reaction [the compound results in increased calcium ion import]], in Hippocampus, Neurons, Cells, Cultured, Intracellular Space (PMID 30707916)
- alpha-methyl-4-carboxyphenylglycine inhibits the reaction [the compound results in increased calcium ion import], in Hippocampus, Neurons, Cells, Cultured, Intracellular Space (PMID 30707916)
- bisphenol A affects the reaction [U 0126 inhibits the reaction [the compound results in increased calcium ion import]], in Hippocampus, Neurons, Cells, Cultured, Intracellular Space (PMID 30707916)
- bisphenol A inhibits the reaction [Dihydrotestosterone promotes the reaction [the compound results in increased calcium ion import]], in Hippocampus, Neurons, Cells, Cultured, Intracellular Space (PMID 30707916)
- bisphenol A inhibits the reaction [Estradiol promotes the reaction [the compound results in increased calcium ion import]], in Hippocampus, Neurons, Cells, Cultured, Intracellular Space (PMID 30707916)
- bisphenol A promotes the reaction [the compound results in increased calcium ion import], in Hippocampus, Neurons, Cells, Cultured, Intracellular Space (PMID 30707916)
- Dihydrotestosterone promotes the reaction [the compound results in increased calcium ion import], in Hippocampus, Neurons, Cells, Cultured, Intracellular Space (PMID 30707916)
- Dizocilpine Maleate inhibits the reaction [bisphenol A promotes the reaction [the compound results in increased calcium ion import]], in Hippocampus, Neurons, Cells, Cultured, Intracellular Space (PMID 30707916)
- Dizocilpine Maleate inhibits the reaction [the compound results in increased calcium ion import], in Hippocampus, Neurons, Cells, Cultured, Intracellular Space (PMID 30707916)
- Dizocilpine Maleate inhibits the reaction [the compound results in increased calcium ion import], in Cerebellum, Neurons, Cells, Cultured (PMID 26215658)
- Estradiol promotes the reaction [the compound results in increased calcium ion import], in Hippocampus, Neurons, Cells, Cultured, Intracellular Space (PMID 30707916)
- Flutamide inhibits the reaction [Dihydrotestosterone promotes the reaction [the compound results in increased calcium ion import]], in Hippocampus, Neurons, Cells, Cultured, Intracellular Space (PMID 30707916)
- Flutamide promotes the reaction [the compound results in increased calcium ion import], in Hippocampus, Neurons, Cells, Cultured, Intracellular Space (PMID 30707916)
- Fulvestrant inhibits the reaction [Estradiol promotes the reaction [the compound results in increased calcium ion import]], in Hippocampus, Neurons, Cells, Cultured, Intracellular Space (PMID 30707916)
- the compound results in increased calcium ion import, in Hippocampus, Neurons, Cells, Cultured, Intracellular Space (PMID 30707916)
- the compound results in increased calcium ion import, in Cerebellum, Neurons, Cells, Cultured (PMID 26215658)
- Nifedipine inhibits the reaction [the compound results in increased calcium ion import], in Hippocampus, Neurons, Cells, Cultured, Intracellular Space (PMID 30707916)
- SB 203580 inhibits the reaction [bisphenol A promotes the reaction [the compound results in increased calcium ion import]], in Hippocampus, Neurons, Cells, Cultured, Intracellular Space (PMID 30707916)
- U 0126 inhibits the reaction [the compound results in increased calcium ion import], in Hippocampus, Neurons, Cells, Cultured, Intracellular Space (PMID 30707916)
- 4-carboxyphenylglycine inhibits the reaction [Yi-Gan San inhibits the reaction [the compound results in increased cell death]], in PC12 Cells (PMID 25551766)
- Bupleurum root extract inhibits the reaction [the compound results in increased cell death], in PC12 Cells (PMID 25551766)
- geissoschizine methylether inhibits the reaction [the compound results in increased cell death], in PC12 Cells (PMID 25551766)
- geissoschizine methylether inhibits the reaction [Yi-Gan San inhibits the reaction [the compound results in increased cell death]], in PC12 Cells (PMID 25551766)
- the compound results in increased cell death, in PC12 Cells (PMID 25551766)
- glycycoumarin inhibits the reaction [the compound results in increased cell death], in PC12 Cells (PMID 25551766)
- hirsuteine inhibits the reaction [the compound results in increased cell death], in PC12 Cells (PMID 25551766)
- hirsuteine inhibits the reaction [Yi-Gan San inhibits the reaction [the compound results in increased cell death]], in PC12 Cells (PMID 25551766)
- hirsutine inhibits the reaction [the compound results in increased cell death], in PC12 Cells (PMID 25551766)
- hirsutine inhibits the reaction [Yi-Gan San inhibits the reaction [the compound results in increased cell death]], in PC12 Cells (PMID 25551766)
- procyanidin B1 inhibits the reaction [the compound results in increased cell death], in PC12 Cells (PMID 25551766)
- procyanidin B1 inhibits the reaction [Yi-Gan San inhibits the reaction [the compound results in increased cell death]], in PC12 Cells (PMID 25551766)
- Yi-Gan San inhibits the reaction [the compound results in increased cell death], in PC12 Cells (PMID 25551766)
- Dizocilpine Maleate inhibits the reaction [the compound affects cellular calcium ion homeostasis], in Cerebellum, Neurons, Cells, Cultured, Intracellular Space (PMID 26215658)
- the compound affects cellular calcium ion homeostasis, in Cerebellum, Neurons, Cells, Cultured, Intracellular Space (PMID 26215658)
- [Dronabinol results in decreased cellular glutamate homeostasis] which results in increased abundance of the compound, in Nucleus Accumbens (PMID 30151725)
- [Dronabinol results in decreased cellular glutamate homeostasis] which results in increased abundance of the compound, in Prefrontal Cortex (PMID 30151725)
- Rimonabant inhibits the reaction [[Dronabinol results in decreased cellular glutamate homeostasis] which results in increased abundance of the compound], in Nucleus Accumbens (PMID 30151725)
- Ro 61-8048 inhibits the reaction [[Dronabinol results in decreased cellular glutamate homeostasis] which results in increased abundance of the compound], in Prefrontal Cortex (PMID 30151725)
- Ro 61-8048 inhibits the reaction [[Dronabinol results in decreased cellular glutamate homeostasis] which results in increased abundance of the compound], in Nucleus Accumbens (PMID 30151725)
- 2-(4-morpholinyl)-8-phenyl-4H-1-benzopyran-4-one inhibits the reaction [[alpha-Amino-3-hydroxy-5-methyl-4-isoxazolepropionic Acid co-treated with aniracetam] inhibits the reaction [the compound results in decreased cellular metabolic process]], in Cerebellum, Neurons, Cells, Cultured (PMID 15287886)
- 4-amino-5-(4-methylphenyl)-7-(tert-butyl)pyrazolo(3,4-d)pyrimidine inhibits the reaction [[alpha-Amino-3-hydroxy-5-methyl-4-isoxazolepropionic Acid co-treated with aniracetam] inhibits the reaction [the compound results in decreased cellular metabolic process]], in Cerebellum, Neurons, Cells, Cultured (PMID 15287886)
- [alpha-Amino-3-hydroxy-5-methyl-4-isoxazolepropionic Acid co-treated with aniracetam] inhibits the reaction [the compound results in decreased cellular metabolic process], in Cerebellum, Neurons, Cells, Cultured (PMID 15287886)
- BDNF protein affects the reaction [[alpha-Amino-3-hydroxy-5-methyl-4-isoxazolepropionic Acid co-treated with aniracetam] inhibits the reaction [the compound results in decreased cellular metabolic process]], in Cerebellum, Neurons, Cells, Cultured (PMID 15287886)
- Cycloheximide inhibits the reaction [[alpha-Amino-3-hydroxy-5-methyl-4-isoxazolepropionic Acid co-treated with aniracetam] inhibits the reaction [the compound results in decreased cellular metabolic process]], in Cerebellum, Neurons, Cells, Cultured (PMID 15287886)
- Dizocilpine Maleate inhibits the reaction [the compound results in decreased cellular metabolic process], in Cerebellum, Neurons, Cells, Cultured (PMID 26215658)
- the compound results in decreased cellular metabolic process, in Cerebellum, Neurons, Cells, Cultured (PMID 15287886, 26215658)
- the compound results in decreased cellular metabolic process, in Brain, Cell Line, Tumor (PMID 39615638)
- sinapinic acid inhibits the reaction [the compound results in decreased cellular metabolic process], in Brain, Cell Line, Tumor (PMID 39615638)
- staurosporine aglycone inhibits the reaction [[alpha-Amino-3-hydroxy-5-methyl-4-isoxazolepropionic Acid co-treated with aniracetam] inhibits the reaction [the compound results in decreased cellular metabolic process]], in Cerebellum, Neurons, Cells, Cultured (PMID 15287886)

Compound: Glutamic Acid (MeSH D018698)
